Pathway: phytoene biosynthesis
Organism: Mycosarcoma maydis (Corn smut fungus) (Ustilago maydis)

Class: Carotenoid biosynthesis

Sub-pathway: all-trans-phytoene from geranylgeranyl diphosphate
Step 1 of 1: Bifunctional lycopene cyclase/phytoene synthase, gene UMAG_06287, UniProt Q4P0S6, EC 5.5.1.19, 2.5.1.32
  all-trans-lycopene = gamma-carotene [RHEA:32219]
  gamma-carotene = all-trans-beta-carotene [RHEA:32239]
  2 (2E,6E,10E)-geranylgeranyl diphosphate => 15-cis-phytoene + 2 diphosphate [RHEA:34475]
  2 (2E,6E,10E)-geranylgeranyl diphosphate => (1R,2R,3R)-prephytoene diphosphate + diphosphate [RHEA:22296]
  (1R,2R,3R)-prephytoene diphosphate => 15-cis-phytoene + diphosphate [RHEA:34479]
  Location: Membrane; Multi-pass membrane protein
  Evidence for the pathway: by similarity
